MNXR95573: 1-octadec-9-enoyl-sn-glycerol 3-phosphateO-acyltransferase ((9Z)-C18:1) (ACP substrate)

Reaction: 1-octadec-9-enoyl-sn-glycerol 3-phosphate + Cis-octadec-9-enoyl-[acyl-carrier protein] ((9Z)-n-C18:1) = 1,2-di-(9Z)-octadecenoyl-sn-glycerol 3-phosphate + acyl carrier protein
Not balanced or not checked.

The same reaction in each source database:
- BiGG AGPAT1819Z1819Zh (1-octadec-9-enoyl-sn-glycerol 3-phosphateO-acyltransferase ((9Z)-C18:1) (ACP substrate)): Acyl carrier protein + 1,2-di-(9Z)-octadecenoyl-sn-glycerol 3-phosphate = 1-octadec-9-enoyl-sn-glycerol 3-phosphate + Cis-octadec-9-enoyl-[acyl-carrier protein] ((9Z)-n-C18:1)
